# aromatic-hydroxylamine O-acetyltransferase
EC 2.3.1.56
Class: Transferases > Acyltransferases > Transferring groups other than aminoacyl groups
Systematic name: N-hydroxy-4-acetylaminobiphenyl:N-hydroxy-4-aminobiphenyl O-acetyltransferase
Also called: aromatic hydroxylamine acetyltransferase; arylhydroxamate acyltransferase; arylhydroxamate N,O-acetyltransferase; arylhydroxamic acid N,O-acetyltransferase; arylhydroxamic acyltransferase; N,O-acetyltransferase; N-hydroxy-2-acetylaminofluorene N-O acyltransferase

Reaction
- N-hydroxy-4-acetylaminobiphenyl + N-hydroxy-4-aminobiphenyl = N-hydroxy-4-aminobiphenyl + N-acetoxy-4-aminobiphenyl

Reactions in KEGG
- N-Hydroxy-4-acetylaminobiphenyl + N-Hydroxy-4-aminobiphenyl <=> N-Hydroxy-4-aminobiphenyl + N-Acetoxy-4-aminobiphenyl (R04271)

Substrates
- N-hydroxy-4-acetylaminobiphenyl; N-hydroxy-4-aminobiphenyl

Products
- N-hydroxy-4-aminobiphenyl; N-acetoxy-4-aminobiphenyl

Comment
- Transfers the N-acetyl group of some aromatic acethydroxamates to the O-position of some aromatic hydroxylamines.

History
- EC 2.3.1.56 created 1976

References
- Bartsch H et al. Formation of electrophilic N-acetoxyarylamines in cytosoles from rat mammary gland and other tissues by transacetylation from the carcinogen N-hydroxy-4-acetylaminobiphenyl. Biochim Biophys Acta 304:42-55 (1973) PMID:4699998
